EC 2.3.1.116: flavonol-3-O-beta-glucoside O-malonyltransferase (BRENDA)
Reaction: malonyl-CoA + flavonol 3-O-beta-D-glucoside = CoA + flavonol 3-O-(6-O-malonyl-beta-D-glucoside)
Class: Transferases > Acyltransferases > Transferring groups other than aminoacyl groups
Synonyms: malonyl-coenzyme A:flavonol-3-O-glucoside malonyltransferase, malonyltransferase, flavonol 3-O-glucoside, MAT-3, MaT1
KEGG pathways: Flavone and flavonol biosynthesis

Protein in Petroselinum crispum: parsley [Matern 1983, Matern 1981]
Natural substrates and products in Petroselinum crispum: malonyl-CoA + kaempferol 3-O-glucoside -> CoA + kaempferol 3-O-glucoside malonylester [Matern 1981]
Substrates and products in Petroselinum crispum: malonyl-CoA + isorhamnetin 3-O-glucoside -> CoA + isorhamnetin 3-O-glucoside malonylester (78% of the activity with kaempferol 3-O-glucoside; product: probably acylated at position 6 of glucose) [Matern 1981]; malonyl-CoA + kaempferol 3-O-glucoside -> CoA + kaempferol 3-O-glucoside malonylester (product: probably acylated at position 6 of glucose) [Matern 1981]; malonyl-CoA + quercetin 3-O-glucoside -> CoA + quercetin 3-O-glucoside malonylester (60% of the activity with kaempferol 3-O-glucoside; product: probably acylated at position 6 of glucose) [Matern 1981]
KM in Petroselinum crispum: 0.004 mM for kaempferol 3-O-glucoside [Matern 1981]; 0.005 mM for malonyl-CoA [Matern 1981]; 0.006 mM for isorhamnetin 3-O-glucoside [Matern 1981]
Localisation in Petroselinum crispum: soluble [Matern 1981]
Source tissue in Petroselinum crispum: cell culture [Matern 1983, Matern 1981]
Post-translational modification in Petroselinum crispum: glycoprotein [Matern 1981]
Subunits in Petroselinum crispum: monomer (1 * 50000, SDS-PAGE) [Matern 1983]
Molecular weight in Petroselinum crispum: 50000 Da (SDS-PAGE) [Matern 1983]; 50000 Da (gel filtration) [Matern 1981]
pH optimum in Petroselinum crispum: 8 (most active in Tris buffer containing bovine serum albumin) [Matern 1981]
pH stability in Petroselinum crispum: acidic pH leads to rapid denaturation [Matern 1983]
Storage in Petroselinum crispum: -70°C, partially purified enzyme is stable for several months, extensively purified enzyme loses 50% of activity within 2-3 days [Matern 1981]
Purification in Petroselinum crispum: partial [Matern 1983]

Protein in Glandularia x hybrida: studied in [Suzuki 2004]
Substrates and products in Glandularia x hybrida: malonyl-CoA + genistein 7-O-glucoside -> CoA + ? (7.6% of the activity with quercetin 3-O-glucoside) [Suzuki 2004]; malonyl-CoA + p-nitrophenyl beta-D-glucopyranoside -> CoA + p-nitrophenyl 6-O-malonyl-beta-D-glucopyranoside (48% of the activity with quercetin 3-O-glucoside) [Suzuki 2004]; malonyl-CoA + phenyl beta-D-glucopyranoside -> CoA + phenyl 6-O-malonyl-beta-D-glucopyranoside (6.4% of the activity with quercetin 3-O-glucoside) [Suzuki 2004]; malonyl-CoA + quercetin 3-O-glucoside -> CoA + quercetin 3-O-(6-O-malonylbeta-D-glucoside) (regiospecific transfer of malonyl group to the 6-hydroxyl group of quercetin 3-O-glucoside, highly specific for these acyl donor and acceptor) [Suzuki 2004]; less than 2% of the activity with quercetin 3-O-glucoside: pelargonidine, cyanidin, delphinidin, daidzein, o-(hydroxymethyl)phenyl beta-D-glucopyranoside, less than 2% of the activity with malonyl-CoA: acetyl-CoA, methylmalonyl-CoA [Suzuki 2004]; succinyl-CoA + quercetin 3-O-glucoside -> CoA + quercetin 3-O-(6-O-succinyl-beta-D-glucoside) (19% of the activity with malonyl-CoA) [Suzuki 2004]
kcat in Glandularia x hybrida: 2.9 s-1 for malonyl-CoA (pH 7.0, 30°C) [Suzuki 2004]; 2.9 s-1 for quercetin 3-O-glucoside (pH 7.0, 30°C) [Suzuki 2004]
Source tissue in Glandularia x hybrida: flower [Suzuki 2004]
Cloning in Glandularia x hybrida: expression in Escherichia coli [Suzuki 2004]
Names used in Glandularia x hybrida: MaT1 [Suzuki 2004]

Protein in Lamium purpureum: studied in [Suzuki 2004]
Substrates and products in Lamium purpureum: malonyl-CoA + p-nitrophenyl beta-D-glucopyranoside -> CoA + p-nitrophenyl 6-O-malonyl-beta-D-glucopyranoside (19% of the activity with quercetin 3-O-glucoside) [Suzuki 2004]; malonyl-CoA + phenyl beta-D-glucopyranoside -> CoA + phenyl 6-O-malonyl-beta-D-glucopyranoside (11% of the activity with quercetin 3-O-glucoside) [Suzuki 2004]; malonyl-CoA + quercetin 3-O-glucoside -> CoA + quercetin 3-O-(6-O-malonyl-beta-D-glucoside) (regiospecific transfer of malonyl group to the 6-hydroxyl group of quercetin 3-O-glucoside, highly specific for these acyl donor and acceptor) [Suzuki 2004]; less than 2% of the activity with quercetin 3-O-glucoside: pelargonidine, cyanidin, delphinidin, daidzein, genistein, o-(hydroxymethyl)phenyl beta-D-glucopyranoside, less than 2% of the activity with malonyl-CoA: acetyl-CoA, methylmalonyl-CoA [Suzuki 2004]; succinyl-CoA + quercetin 3-O-glucoside -> CoA + quercetin 3-(6-O-succinylbeta-D-glucoside) (27% of the activity with malonyl-CoA) [Suzuki 2004]
kcat in Lamium purpureum: 9 s-1 for malonyl-CoA (pH 7.0, 30°C) [Suzuki 2004]; 9 s-1 for quercetin 3-O-glucoside (pH 7.0, 30°C) [Suzuki 2004]
Source tissue in Lamium purpureum: flower [Suzuki 2004]
Cloning in Lamium purpureum: expression in Escherichia coli [Suzuki 2004]
Names used in Lamium purpureum: MaT1 [Suzuki 2004]

References:
[Matern 1983] Matern, U.; Feser, C.; Hammer, D. Further characterization and regulation of malonyl-coenzyme A: flavonoid glucoside malonyltransferases from parsley cell suspension cultures (1983), Arch. Biochem. Biophys., 226, 206-217.
[Matern 1981] Matern, U.; Potts, J.R.M.; Hahlbrock, K. Two flavonoid-specific malonyltransferases from cell suspension cultures of Petroselinum hortense: partial purification and some properties of malonyl-coenzyme A: flavone/flavonol-7-O-glycoside malonyltransferase and malonyl-coenzyme A: flavonol-3-O-glucoside malonyltransferase (1981), Arch. Biochem. Biophys., 208, 233-241.
[Suzuki 2004] Suzuki, H.; Nakayama, T.; Nagae, S.; Yamaguchi, M.A.; Iwashita, T.; Fukui, Y.; Nishino, T. cDNA cloning and functional characterization of flavonol 3-O-glucoside-6''-O-malonyltransferases from flowers of Verbena hybrida and Lamium purpureum (2004), J. Mol. Catal. B, 28, 87-93.